SynGO synapse annotation of Rpl10a
Organism: Mus musculus
Type: Gene Ontology causal activity model
Rationale: 11/5/2018 Pim rule: NAS_CPLX_1 rationale: Ribosomes are present in the axonal compartment (Fig.1, RL22 used as marker protein using the RiboTag mouse line; electron and fluorescence microscopy) and protein translation is shown to occur in this compartment (PMID:27321671). RL10A is a generally accepted constituent of the ribosome. No functions of RL10A are known independent from the ribosomal complex. Inference to term "ribosome (GO:0005840)" part_of "presynapse (GO:0098793)" is trivial. C_ref CC: SynGO ID #1681 ("presynaptic ribosome") P_inf CC: SynGO ID #632 P_inf CC additional: - Collins et al.(2006), PMID:16635246, consensus, prep:psd - Distler et al.(2014), PMID:25211037, Table S1, prep:synapse Complex membership: RL10A protein is a fixed member of the 60S ribosomal subunit complex. - Shown in crystal structure (PMID:28138070, see Fig.1, name: L1-stalk) - GO annotations to "structural constituent of ribosome (GO:0003735)" (ISO and IEA). Experimental description: Briefly adult mouse brains (2-16 months, 20 animals, 10 g wet weight) were homogenized ... p. 915

Annotated activities:
1. activity of Rpl10a [PMID 16452087]
   occurs in: ribosome (part of presynapse) [PMID 16452087]

Gene products: Rpl10a